5 reactions in ModelSEED biochemistry, ordered through shared intermediates.

1. rxn00803 | Maleate cis-trans-isomerase | Maleate <=> Fumarate | EC 5.2.1.1
2. rxn02523 | maleamate amidohydrolase | NH3 + Maleate <=> H2O + Maleamate | EC 3.5.1.107
3. rxn21664 | RXN-11353.c | H2O + Niacin + Acceptor <=> 6-Hydroxynicotinate + Donor-H2 | EC 1.17.99.-
4. rxn04998 | 6-hydroxynicotinate:O2 oxidoreductase | H2O + O2 + 6-Hydroxynicotinate => H2O2 + 2,6-Dihydroxynicotinate | EC 1.17.3.3
5. rxn07773 | R07983 | H2O + O2 + 2,6-Dihydroxynicotinate => CO2 + Formate + H+ + Maleamate

Name of this MetaCyc pathway: nicotinate degradation II
Classes: Nicotinate Degradation; Aromatic Compound Degradation; Degradation/Utilization/Assimilation
Contained in: superpathway of nicotinate degradation